Chorismate biosynthesis in Saccharolobus islandicus (strain Y.N.15.51 / Yellowstone #2) (Sulfolobus islandicus)

Class: Metabolic intermediate biosynthesis

Member: 3-phosphoshikimate 1-carboxyvinyltransferase, gene aroA (YN1551_1015), UniProt C3NG04, EC 2.5.1.19
  3-phosphoshikimate + phosphoenolpyruvate => 5-O-(1-carboxyvinyl)-3-phosphoshikimate + phosphate [RHEA:21256]
  Location: Cytoplasm
  Evidence for the pathway: by sequence model

Sub-pathway: chorismate from D-erythrose 4-phosphate and phosphoenolpyruvate
Step 4 of 7: Shikimate dehydrogenase (NADP(+)), gene aroE (YN1551_1012), UniProt C3NG01, EC 1.1.1.25
  shikimate + NADP(+) = 3-dehydroshikimate + NADPH + H(+) [RHEA:17737]
  Function: Involved in the biosynthesis of the chorismate, which leads to the biosynthesis of aromatic amino acids. Catalyzes the reversible NADPH linked reduction of 3-dehydroshikimate (DHSA) to yield shikimate (SA).
  Evidence for the pathway: by sequence model
Step 7 of 7: Chorismate synthase, gene aroC (YN1551_1013), UniProt C3NG02, EC 4.2.3.5
  5-O-(1-carboxyvinyl)-3-phosphoshikimate = chorismate + phosphate [RHEA:21020]
  Cofactors: FMNH2
  Evidence for the pathway: by sequence model
